Protein-With-N-Terminal-Asn (cpd36607) in ModelSEED biochemistry

formula C4H8N2O2R, charge 1; SMILES *C(=O)[C@@H]([NH3+])CC(N)=O

Synonyms: a peptide with an N-terminal L-asparagine

MetaCyc Protein-With-N-Terminal-Asn

Formed in:
- H2O + CPD-12106 + Protein-with-NXTN-motif <=> CPD-12109 + Protein-With-N-Terminal-Asn (rxn42861, EC 3.4.22.71)
- H2O + CPD-12106 + a protein with NPXTN motif <=> CPD-12109 + Protein-With-N-Terminal-Asn (rxn58107)